# S100A9 complex
Organism: Mus musculus
Complex Portal accession: CPX-49
Assembly: Homodimer

Homodimer, stabilised by Ca2+ binding. Binds to toll-like receptor 4 (TLR4) and the receptor for advanced glycation end products (RAGE) initiating signal transduction through NF-kappa-B pathways. S100A9 transports arachidonic acid between the cytosol and the NADPH oxidase complex at the plasma membrane in neutrophils as part of an inflammatory signal cascade leading to an oxidative burst. S100A9 complexes with microtubules increasing cell motility.

Properties: There are two EF-hand motifs per monomer and each EF-hand binds one Ca2+ with a different affinity, the affinity of the C-terminal EF-hand being stronger than that of the N-terminal EF-hand. Three consecutive histidine residues in the C-terminal tail of S100A9 bind arachidonic acid.

Gene Ontology: Toll-like receptor 4 binding (GO:0035662); RAGE receptor binding (GO:0050786); arachidonic acid binding (GO:0050544); regulation of toll-like receptor signaling pathway (GO:0034121); regulation of respiratory burst involved in inflammatory response (GO:0060264); microtubule binding (GO:0008017); arachidonate transporter activity (GO:1903962); S100A9 complex (GO:1990662)

Components:
- calcium(2+) (CHEBI:29108)
- S100a9 (Protein S100-A9, UniProt P31725), 2 copies

PDB structures: 6zfe
Evidence: physical interaction evidence used in manual assertion (ECO:0000353); wwpdb:6zdy
References: PMID 22489132, PMID 23123827, PMID 15642721, PMID 33359632